Relations of Homo sapiens DSEL-AS1 in Comparative Toxicogenomics Database, through Pathway Commons

DSEL-AS1 is affected by bisphenol A [PMID 31601247]; fulvestrant [PMID 31601247].